WP1066
Type: synthetic organic

Targets:
1. Kv1.3 [KCNA3] (channel blocker; pIC50 5.5; human; PMID 33689167)
2. signal transducer and activator of transcription 3 [STAT3] (inhibitor, inhibition; pIC50 5.8; human; PMID 34055214)